an inositol-1-phospho-N-(2-hydroxy-very-long-chain fatty acyl)-4R-hydroxysphingoid base (cpd38575) in ModelSEED biochemistry

formula C12H21NO13PR2, charge -1; SMILES *C(O)C(=O)N[C@@H](COP(=O)([O-])O[C@@H]1[C@H](O)[C@H](O)[C@@H](O)[C@H](O)[C@H]1O)[C@H](O)[C@@H](*)O

Synonyms: inositol-1-phospho-N-(2-hydroxy-very-long-chain fatty acyl)-phytosphingoid base

ChEBI 144720

Formed in:
- L-1-phosphatidyl-inositols + an N-(2-hydroxy-very-long-chain fatty acyl)-(R)-4-hydroxysphingoid base <=> an inositol-1-phospho-N-(2-hydroxy-very-long-chain fatty acyl)-4R-hydroxysphingoid base + a 1,2-diacyl-sn-glycerol (rxn55721)
Consumed in:
- GDP-mannose + an inositol-1-phospho-N-(2-hydroxy-very-long-chain fatty acyl)-4R-hydroxysphingoid base <=> GDP + an alpha-D-mannosyl-(1<->6)-1D-myo-inositol-1-phospho-N-(2-hydroxy-very-long-chain fatty acyl)-(R)-4-hydroxysphingoid base (rxn55068)